Regulon: GlnR regulon
Species: Macrococcus caseolyticus JCSC5402
Database: RegPrecise 3
Biological process: Nitrogen assimilation
Effector: Feedback-inhibited GlnA, glutamine synthetase
Regulator family: MerR
Regulator locus tag: MCCL_0899
Regulog: GlnR - Staphylococcaceae
Regulator type: Transcription factor
Regulation mode: repressor
Size: 2 genes in 1 operons
Method: comparative genomics reconstruction; positions are relative to the first gene's start codon

Regulated operons:
Operon glnR-glnA
  Site: ATGTAAGGTTTCCTTACAT at -103 (score 6)
  glnR (MCCL_0899): HTH-type transcriptional regulator GlnR
  glnA (MCCL_0900): glutamine synthetase
